Causal activity model. Organism: Danio rerio.

1. activity of nop56 [PMID 36009362]
   is causally upstream of or within cerebellum development [PMID 36009362]
2. activity of nop56 [PMID 36009362]
   is causally upstream of or within regulation of motor neuron axon guidance [PMID 36009362]
3. activity of nop56 [PMID 36009362]
   is causally upstream of or within central nervous system formation [PMID 36009362]
4. activity of nop56 [PMID 36009362]
   is causally upstream of or within regulation of neuromuscular junction development [PMID 36009362]
5. activity of nop56 [PMID 36009362]
   is causally upstream of or within swimming behavior [PMID 36009362]
6. activity of nop56 [PMID 36009362]
   is causally upstream of or within thigmotaxis [PMID 36009362]
7. activity of nop56 [PMID 36009362]
   is causally upstream of or within rRNA processing [PMID 36009362]

Gene products: nop56

Model: Central nervous system formation enabled by nop56 Drer